Target: EGFL7
Organism: Homo sapiens
Identifier: Q9UHF1
Protein name: Epidermal growth factor-like protein 7

Regulation collected from pathway and interaction resources:
- CASZ1 (Zinc finger protein castor homolog 1) induces transcription of EGFL7 [SIGNOR; PMID 24150064]
- ERG (Transcriptional regulator ERG) induces transcription of EGFL7 [ExTRI, NTNU.Curated; PMID 20808444]
- GATA2 (Endothelial transcription factor GATA-2) induces transcription of EGFL7 [ARACNe-GTEx, ENCODE-proximal, ExTRI, GEREDB, NTNU.Curated, PAZAR, DoRothEA confidence D; PMID 20808444]
- HIF1A (Hypoxia-inducible factor 1-alpha) regulates transcription of EGFL7 [HTRIdb; PMID 19828020]
- hsa-miR-126 targets the mRNA of EGFL7 [miRTarBase; PMID 20034472]
- Binding partners, no direction known: GFI1B [HPRD, SPIKE; PMID 16713569]; HOXA1 [HuRI, IntAct; PMID 21653829, 32296183]

Intercellular roles and location: extracellular, ligand, receptor, secreted